[collagen]-(5R)-5-hydroxy-L-lysyl-N-S-L-methionyl-[collagen] (cpd43102) in ModelSEED biochemistry

Formed in:
- H2O2 + (5R)-5-hydroxy-L-lysyl-[collagen] + L-methionyl-[collagen] <=> 2 H2O + H+ + [collagen]-(5R)-5-hydroxy-L-lysyl-N-S-L-methionyl-[collagen] (rxn55997)
- hypobromite + (5R)-5-hydroxy-L-lysyl-[collagen] + L-methionyl-[collagen] <=> H2O + H+ + HBr + [collagen]-(5R)-5-hydroxy-L-lysyl-N-S-L-methionyl-[collagen] (rxn55998)